Curated chemical-gene interactions, Comparative Toxicogenomics Database
Organism: Rattus norvegicus

Interactions in context:
- the compound inhibits the reaction [[Cadmium Chloride results in increased abundance of Cadmium] which results in increased phosphorylation of AKT1 protein] (PMID 34767868)
- the compound inhibits the reaction [[Cadmium Chloride results in increased abundance of Cadmium] which results in increased expression of BAX protein] (PMID 34767868)
- the compound inhibits the reaction [[Cadmium Chloride results in increased abundance of Cadmium] which results in decreased expression of BCL2 protein] (PMID 34767868)
- AKT activator SC79 inhibits the reaction [the compound inhibits the reaction [[Cadmium Chloride results in increased abundance of Cadmium] which results in increased cleavage of CASP3 protein]] (PMID 34767868)
- Anisomycin inhibits the reaction [the compound inhibits the reaction [[Cadmium Chloride results in increased abundance of Cadmium] which results in increased cleavage of CASP3 protein]] (PMID 34767868)
- the compound inhibits the reaction [[Cadmium Chloride results in increased abundance of Cadmium] which results in increased cleavage of CASP3 protein] (PMID 34767868)
- AKT activator SC79 inhibits the reaction [the compound inhibits the reaction [[Cadmium Chloride results in increased abundance of Cadmium] which results in increased cleavage of CASP9 protein]] (PMID 34767868)
- Anisomycin inhibits the reaction [the compound inhibits the reaction [[Cadmium Chloride results in increased abundance of Cadmium] which results in increased cleavage of CASP9 protein]] (PMID 34767868)
- the compound inhibits the reaction [[Cadmium Chloride results in increased abundance of Cadmium] which results in increased cleavage of CASP9 protein] (PMID 34767868)
- the compound inhibits the reaction [[Cadmium Chloride results in increased abundance of Cadmium] which results in decreased activity of CAT protein] (PMID 34767868)
- the compound inhibits the reaction [[Cadmium Chloride results in increased abundance of Cadmium] which results in increased expression of CYCS protein] (PMID 34767868)
- Buthionine Sulfoximine inhibits the reaction [GCLC protein results in increased chemical synthesis of the compound] (PMID 15115889)
- Cysteine promotes the reaction [GCLC protein results in increased chemical synthesis of the compound] (PMID 15115889)
- Excitatory Amino Acid Agents promotes the reaction [GCLC protein results in increased chemical synthesis of the compound] (PMID 15115889)
- GCLC protein results in increased chemical synthesis of the compound (PMID 15115889)
- the compound inhibits the reaction [[Cadmium Chloride results in increased abundance of Cadmium] which results in increased phosphorylation of MAP2K7 protein] (PMID 34767868)
- the compound inhibits the reaction [[Cadmium Chloride results in increased abundance of Cadmium] which results in increased phosphorylation of MAPK8 protein] (PMID 34767868)
- AKT activator SC79 inhibits the reaction [the compound inhibits the reaction [[Cadmium Chloride results in increased abundance of Cadmium] which results in increased cleavage of PARP1 protein]] (PMID 34767868)
- Anisomycin inhibits the reaction [the compound inhibits the reaction [[Cadmium Chloride results in increased abundance of Cadmium] which results in increased cleavage of PARP1 protein]] (PMID 34767868)
- the compound inhibits the reaction [[Cadmium Chloride results in increased abundance of Cadmium] which results in increased cleavage of PARP1 protein] (PMID 34767868)

Effects on cell and tissue processes:
- AKT activator SC79 inhibits the reaction [the compound inhibits the reaction [[Cadmium Chloride results in increased abundance of Cadmium] which results in increased apoptotic process]], in PC12 Cells (PMID 34767868)
- Anisomycin inhibits the reaction [the compound inhibits the reaction [[Cadmium Chloride results in increased abundance of Cadmium] which results in increased apoptotic process]], in PC12 Cells (PMID 34767868)
- the compound inhibits the reaction [[Cadmium Chloride results in increased abundance of Cadmium] which results in increased apoptotic process], in PC12 Cells (PMID 34767868)
- AKT activator SC79 inhibits the reaction [the compound inhibits the reaction [[Cadmium Chloride results in increased abundance of Cadmium] which results in decreased cellular metabolic process]], in PC12 Cells (PMID 34767868)
- Anisomycin inhibits the reaction [the compound inhibits the reaction [[Cadmium Chloride results in increased abundance of Cadmium] which results in decreased cellular metabolic process]], in PC12 Cells (PMID 34767868)
- the compound inhibits the reaction [[Cadmium Chloride results in increased abundance of Cadmium] which results in decreased cellular metabolic process], in PC12 Cells (PMID 34767868)
- the compound inhibits the reaction [[[Cadmium Chloride results in increased abundance of Cadmium] which affects detection of oxidative stress] which results in increased abundance of Malondialdehyde], in PC12 Cells (PMID 34767868)
- the compound inhibits the reaction [[[Cadmium Chloride results in increased abundance of Cadmium] which affects glutathione metabolic process] which results in decreased abundance of Glutathione], in PC12 Cells (PMID 34767868)
- the compound inhibits the reaction [[Cadmium Chloride results in increased abundance of Cadmium] which results in decreased glutathione peroxidase activity], in PC12 Cells (PMID 34767868)
- the compound inhibits the reaction [[Cadmium Chloride results in increased abundance of Cadmium] which results in increased mitochondrial depolarization], in PC12 Cells, Mitochondria (PMID 34767868)
- the compound inhibits the reaction [[[Cadmium Chloride results in increased abundance of Cadmium] which affects reactive oxygen species metabolic process] which results in increased abundance of Reactive Oxygen Species], in PC12 Cells (PMID 34767868)

Compound: gamma-glutamylcysteine (MeSH C017341)
